CYP46A1
Class: enzyme
Family: CYP39, CYP46 and CYP51 families
Genes: human CYP46A1; mouse Cyp46a1; rat Cyp46a1

Ligands:
1. soticlestat (inhibitor, inhibition; pIC50 8.4; human; PMID 33051477)